EC 2.4.1.143: alpha-1,6-mannosyl-glycoprotein 2-beta-N-acetylglucosaminyltransferase (BRENDA) (part 3 of 3)
Reaction: UDP-N-acetyl-D-glucosamine + 6-(alpha-D-mannosyl)-beta-D-mannosyl-R = UDP + 6-(2-[N-acetyl-beta-D-glucosaminyl]-alpha-D-mannosyl)-beta-D-mannosyl-R

Crystal structure:
- purified recombinant catalytic domain of MGAT2 at 20 mg/ml in 5 mM MnCl2, 10 mM HEPES, pH 7.0, 50 mM NaCl, 200 mM betaine, and 10% glycerol is crystallized using hanging drop vapor diffusion method from a reservoir of 1.4 M ammonium sulfate. Crystals grow in 8-12 weeks and are derivatized with uranium oxide for phasing. The crystals are transferred to the reservoir solution supplemented with 20% cryoprotectant (2:2:1 ratio of ethylene glycol:DMSO:glycerol). MGAT2:UO2 crystallizes in space group P43212. For the UDP complex (MGAT2:UDP), 20 mg/ml of protein containing 5 mM UDP, 5 mM MnCl2, 10 mM HEPES, pH 7.0, 50 mM NaCl, 200 mM betaine and 10% glycerol produces multinucleated crystals from a reservoir containing 1.9 M ammonium sulfate, 100 mM HEPES at pH 7.5. Crystal seeding and optimization produce single crystals from a reservoir containing 1.7 M ammonium sulfate, 100 mM HEPES, pH 7.5, 5 mM UDP, and 5 mM MnCl2. Crystals are transferred to a reservoir solution supplemented with 20% cryoprotectant (2:2:1 ratio of ethylene glycol, DMSO, and glycerol). MGAT2:UDP crystallizes in P21. For the acceptor complex (MGAT2:Acc), 20 mg/ml of protein in 5 mM acceptor (GlcNAc-Man3-GlcNAc2-Asn), 10 mM HEPES, pH 7.0, 50 mM NaCl, 200 mM betaine and 10% glycerol, is crystallized from 1.6 M ammonium sulfate, 100 mM HEPES, pH 7.5, using the MGAT2:UDP crystals as the initial seed stock and MGAT2:Acc crystals as the final seed stock. The crystals are cryoprotected with the reservoir solution supplemented with 5 mM acceptor, 1.6 M ammonium sulfate, 100 mM HEPES, pH 7.5, and 20% cryoprotectant (2:2:1 ratio of ethylene glycol, DMSO and glycerol). MGAT2:Acc crystallizes in P22121. X-ray diffraction structure determination and analysis at 2.0 A, 1.6 A, and 2.8 A resolution, respectively; Homo sapiens [Kadirvelraj 2018]

Cloning:
- a transformed insect cell line (Tn5beta4GalT) constitutively expresses a mammalian beta-1,4-galactosyltransferase and human beta-1,2-N-acetylglucosaminyltransferase II under the control of an immediate-early promoter. The baculovirus-host system can be used to produce a recombinant glycoprotein with fully galactosylated, biantennary N-glycans; Homo sapiens [Tomiya 2003]
- construction of a Gnt II-expressing alg3 mutant strain of Pichia pastoris. Engineering of an artificial glycosylation pathway in Pichia pastoris blocked in dolichol oligosaccharide assembly; Rattus norvegicus [Bobrowicz 2004]
- construction of a silkworm-based Bombyx mori nucleopolyhedrovirus bacmid expression system, and functional expression of His-FLAG-tagged human GnTII (hGnTII) lacking the N-terminal cytosolic tail and transmembrane region. The enzyme is secreted. The enzyme expressed in silkworm is glycosylated, the structure of N-glycans in the recombinant hGnTII is suggested to be of the complex type, pauci-mannosidic-type glycans, and the removal of the glycans does not affect the enzymatic activity; Homo sapiens [Miyazaki 2018]
- DNA and amino acid sequence determination and analysis, TbGT15 is present as a single copy per haploid genome, recombinant overexpression of full-length TbGT15 with a C-terminal 3x HA epitope tag, semi-quantitative RT-PCR enzyme expression analysis; Trypanosoma brucei brucei [Damerow 2016]
- expressed in Sf9 insect cells; Bombyx mori [Kajiura 2020]
- expressed in Spodoptera frugiperda and Trichoplusia ni cells by using a baculovirus expression vector; Homo sapiens [Kim 2008]
- expression as fusion protein vHis-GlcNAc-TII in Spodoptera frugiperda Sf-9 cells; Homo sapiens [Tan 1995]
- expression in Escherichia coli; Sus scrofa [Leeb 1997]
- expression in Spodoptera frugiperda Sf-9 cells; Arabidopsis thaliana [Strasser 2000]
- gene GnTII, DNA and amino acid sequence determination and analysis, sequence comparisons and phylogenetic tree, functional expression of the enzyme using a silkworm-based Bombyx mori nucleopolyhedrovirus bacmid expression system, the enzyme is secreted. The recombinant enzyme exhibits similar pH and temperature dependency and the same substrate specificity as human GnTII expressed by the same system, but deglycosylation with peptide:N-glycanase F does not affect its enzymatic activity. Construction of a vector including the N-terminally FLAG (DYKDDDDK)-tagged lumenal region (Leu27eAla498) including the stem domain and the catalytic domain of BmGnTII together with a signal peptide sequence from bombyxin and transformed into Escherichia coli BmDH10Bac-CP-/Chi- competent cells, which contain the cysteine protease- and chitinase-deficient BmNPV bacmid. RT-PCR expression analysis. The cDNA templates are synthesized from total RNAs extracted from whole bodies of first to fifth-instar larvae and pupa and tissues of fifth-instar larvae. Tissues used are as follows: fat body, midgut, silk gland, epidermis, and Malpighian tubule. To produce the soluble form of BmGnTII n hemolymph, chitosan/BmNPV bacmid nanocomplexes are prepared and then injected into fifth-instar silkworm larvae. The bacmid-injected larvae are reared on an artificial diet; Bombyx mori [Miyazaki 2019]
- heterologous expression in insect cells; Xenopus laevis [Mucha 2003]
- transient expression in COS-7 cells, linked in frame to a cDNA segment encoding the cleavable signal sequence of the human IL-2 receptor; Rattus norvegicus [D'Agostaro 1995]
- transient recombinant expression of wild-type and mutant His-tagged MGAT2s' catalytic domain (residues 29-447) in HEK293S (GnTI-) or HEK293F (wild-type) cells. The fusion protein construct encodes an NH2-terminal signal sequence, His8-tag, AviTag, superfolder GFP, the TEV protease recognition site, and the truncated MGAT2 coding region behind a CMV promoter; Homo sapiens [Kadirvelraj 2018]

Purification:
- Co2+ affinity column chromatography; Bombyx mori [Kajiura 2020]
- IgG Sepharose resin column chromatography; Homo sapiens [Kim 2008]
- recombinant soluble His-FLAG-tagged hGnTII from silkworm larval hemolymph in tandem affinity purification and ultrafiltration; Homo sapiens [Miyazaki 2018]
- recombinant wild-type and mutant His-tagged MGAT2 catalytic domains from HEK293 cells by nickel affinity chromatography, cleavage of fusion tags by recombinant TEV protease, and trimming of glycan structures to a single GlcNAc residue by EndoF1, followed by gel filtration, and ultrafiltration; Homo sapiens [Kadirvelraj 2018]
- solubilized with Triton X-100; Vigna radiata var. radiata [Szumilo 1987]
- solubilized with Triton X-100/NaCl, enzyme in crude extract exists in 2 molecular weight forms: purification of low-molecular weight form, affinity chromatography on Hg-UDP-N-acetylglucosamine-thiopropyl-Sepharose; Rattus norvegicus [Bendiak 1987]

Application:
- synthesis (the baculoviris-host system constitutively expressing beta-1,4-galactosyltransferase and beta-1,2-N-acetylglucosaminyltransferase II can be used to produce a recombinant glycoprotein with fully galactosylated, biantennary N-glycans); Homo sapiens [Tomiya 2003]

Names used:
- 2-beta-N-acetylglucosaminyltransferase; Homo sapiens [Kadirvelraj 2018]
- beta-1,2-N-acetylglucosaminyltransferase II; Homo sapiens, Bombyx mori [Miyazaki 2018, Miyazaki 2019]
- BmGnTII; Bombyx mori [Miyazaki 2019]
- GlcNAc-T II; Homo sapiens [Schachter 2000]
- GlcNAcT-II; Homo sapiens, Drosophila melanogaster [Tomiya 2003, Izumikawa 2006]
- GlcNAcTase-II; Homo sapiens [Takamatsu 2005]
- GnT II; Rattus norvegicus, Homo sapiens [Bobrowicz 2004, Kim 2008]
- Gnt II-A; Xenopus laevis [Mucha 2003]
- Gnt II-B; Xenopus laevis [Mucha 2003]
- GnT-II; Caenorhabditis elegans, Spodoptera frugiperda [Hanneman 2006, Geisler 2012]
- GnTII; Trypanosoma brucei brucei, Homo sapiens, Bombyx mori [Damerow 2016, Miyazaki 2018, Miyazaki 2019, Kajiura 2020]
- Mgat2; Drosophila melanogaster, Mus musculus, Homo sapiens [Tsitilou 2003, Lee 2007, Chen 2009, Miyazaki 2018, Kadirvelraj 2018]
- Mgat2 (UniProt); Bombyx mori [Miyazaki 2019]
- N-acetylglucosaminyltransferase II; Drosophila melanogaster, Homo sapiens, Mus musculus, Spodoptera frugiperda, Trypanosoma brucei brucei, Bombyx mori [Tsitilou 2003, Takamatsu 2005, Ito 2007, Lee 2007, Kim 2008, Chen 2009, Geisler 2012, Damerow 2016, Kadirvelraj 2018, Kajiura 2020]
- N-acetylglucosaminyltransferase-II; Drosophila melanogaster [Izumikawa 2006]
- N-acetylglucosaminyltransferases II; Homo sapiens [Schachter 2000]
- TbGnTII; Trypanosoma brucei brucei [Damerow 2016]
- TbGT15; Trypanosoma brucei brucei [Damerow 2016]
- TTV/DEXT1; Drosophila melanogaster [Izumikawa 2006]
- UDP-GlcNAc:alpha6-D-mannoside beta1,2-N-acetylglucosaminyltransferase II; Xenopus laevis [Mucha 2003]

References:
[Bendiak 1987] Bendiak, B.; Schachter, H. Control of glycoprotein synthesis. Purification of UDP-N-acetylglucosamine:alpha-D-mannoside beta 1-2 N-acetylglucosaminyltransferase II from rat liver (1987), J. Biol. Chem., 262, 5775-5783.
[Szumilo 1987] Szumilo, T.; Kaushal, G.P.; Elbein, A.D. Purification and properties of the glycoprotein processing N-acetylglucosaminyltransferase II from plants (1987), Biochemistry, 26, 5498-5505.
[Strasser 2000] Strasser, R.; Steinkellner, H.; Boren, M.; Altmann, F.; Mach, L.; GlÖssl, J.; Mucha, J. Molecular cloning of cDNA encoding N-acetylglucosaminyltransferase II from Arabidopsis thaliana (2000), Glycoconj. J., 16, 787-791.
[Tan 1995] Tan, J.; D'Agostaro, G.A.F.; Bendiak, B.; Reck, F.; Sarkar, M.; Squire, J.A.; Leong, P.; Schachter, H. The human UDP-N-acetylglucosamine:alpha-6-D-mannoside-beta-1,2-N-acetylglucosaminyltransferase II gene (MGAT2). Cloning of genomic DNA, localization to chromosome 14q21, expression in insect cells and purification of the recombinant protein (1995), Eur. J. Biochem., 231, 317-328.
[Leeb 1997] Leeb, T.; Kriegesmann, B.; Baumgartner, B.G.; Klett, C.; Yerle, M.; Hameister, H.; Brenig, B. Molecular cloning of the porcine beta-1,2-N-acetylglucosaminyltransferase II gene and assignment to chromosome 1q23-q27 (1997), Biochim. Biophys. Acta, 1336, 361-366.
[D'Agostaro 1995] D'Agostaro, G.A.F.; Zingoni, A.; Moritz, R.L.; Simpson, R.J.; Schachter, H.; Bendiak, B. Molecular cloning and expression of cDNA encoding the rat UDP-N-acetylglucosamine:alpha-6-D-mannoside beta-1,2-N-acetylglucosaminyltransferase II (1995), J. Biol. Chem., 270, 15211-15221.
[Tsitilou 2003] Tsitilou, S.G.; Grammenoudi, S. Evidence for alternative splicing and developmental regulation of the Drosophila melanogaster Mgat2 (N-acetylglucosaminyltransferase II) gene (2003), Biochem. Biophys. Res. Commun., 312, 1372-1376.
[Takamatsu 2005] Takamatsu, S.; Inoue, N.; Katsumata, T.; Nakamura, K.; Fujibayashi, Y.; Takeuchi, M. The relationship between the branch-forming glycosyltransferases and cell surface sugar chain structures (2005), Biochemistry, 44, 6343-6349.
[Tomiya 2003] Tomiya, N.; Howe, D.; Aumiller, J.J.; Pathak, M.; Park, J.; Palter, K.B.; Jarvis, D.L.; Betenbaugh, M.J.; Lee, Y.C. Complex-type biantennary N-glycans of recombinant human transferrin from Trichoplusia ni insect cells expressing mammalian beta-1,4-galactosyltransferase and beta-1,2-N-acetylglucosaminyltransferase II (2003), Glycobiology, 13, 23-34.
[Bobrowicz 2004] Bobrowicz, P.; Davidson, R.C.; Li, H.; Potgieter, T.I.; Nett, J.H.; Hamilton, S.R.; Stadheim, T.A.; Miele, R.G.; Bobrowicz, B.; Mitchell, T.; Rausch, S.; Renfer, E.; Wildt, S. Engineering of an artificial glycosylation pathway blocked in core oligosaccharide assembly in the yeast Pichia pastoris: Production of complex humanized glycoproteins with terminal galactose (2004), Glycobiology, 14, 757-766.
[Schachter 2000] Schachter, H. The joys of HexNAc. The synthesis and function of N- and O-glycan branches (2000), Glycoconj. J., 17, 465-483.
[Mucha 2003] Mucha, J.; Svoboda, B.; Kappel, S.; Strasser, R.; Bencur, P.; Froehwein, U.; Schachter, H.; Mach, L.; Gloessl, J. Two closely related forms of UDP-GlcNAc:alpha6-D-mannoside beta1,2-N-acetylglucosaminyltransferase II occur in the clawed frog Xenopus laevis (2003), Glycoconj. J., 19, 187-195.
[Hanneman 2006] Hanneman, A.J.; Rosa, J.C.; Ashline, D.; Reinhold, V.N. Isomer and glycomer complexities of core GlcNAcs in Caenorhabditis elegans (2006), Glycobiology, 16, 874-890.
[Izumikawa 2006] Izumikawa, T.; Egusa, N.; Taniguchi, F.; Sugahara, K.; Kitagawa, H. Heparan sulfate polymerization in Drosophila (2006), J. Biol. Chem., 281, 1929-1934.
[Ito 2007] Ito, H.; Akiyama, M.; Nakagawa, H.; Uematsu, R.; Deguchi, K.; McMillan, J.R.; Nishimura, S.; Shimizu, H. N-Linked neutral oligosaccharides in the stratum corneum of normal and ichthyotic skin (2007), Arch. Dermatol. Res., 298, 403-407.
[Lee 2007] Lee, S.; Grigorian, A.; Pawling, J.; Chen, I.; Gao, G.; Mozaffar, T.; McKerlie, C.; Demetriou, M. N-Glycan processing deficiency promotes spontaneous inflammatory demyelination and neurodegeneration (2007), J. Biol. Chem., 282, 33725-33734.
[Kim 2008] Kim, N.Y.; Kim, H.G.; Kim, Y.H.; Chung, I.S.; Yang, J.M. Expression and characterization of human N-acetylglucosaminyltransferases and alpha2,3-sialyltransferase in insect cells for in vitro glycosylation of recombinant erythropoietin (2008), J. Microbiol. Biotechnol., 18, 383-391.
[Chen 2009] Chen, H.L.; Li, C.F.; Grigorian, A.; Tian, W.; Demetriou, M. T cell receptor signaling co-regulates multiple Golgi genes to enhance N-glycan branching (2009), J. Biol. Chem., 284, 32454-32461.
[Geisler 2012] Geisler, C.; Jarvis, D.L. Substrate specificities and intracellular distributions of three N-glycan processing enzymes functioning at a key branch point in the insect N-glycosylation pathway (2012), J. Biol. Chem., 287, 7084-7097.
[Damerow 2016] Damerow, M.; Graalfs, F.; Guether, M.L.; Mehlert, A.; Izquierdo, L.; Ferguson, M.A. A gene of the beta3-glycosyltransferase family encodes N-acetylglucosaminyltransferase II function in Trypanosoma brucei (2016), J. Biol. Chem., 291, 13834-13845 .
[Miyazaki 2018] Miyazaki, T.; Kato, T.; Park, E.Y. Heterologous expression, purification and characterization of human beta-1,2-N-acetylglucosaminyltransferase II using a silkworm-based Bombyx mori nucleopolyhedrovirus bacmid expression system (2018), J. Biosci. Bioeng., 126, 15-22 .
[Miyazaki 2019] Miyazaki, T.; Miyashita, R.; Mori, S.; Kato, T.; Park, E.Y. Expression and characterization of silkworm Bombyx mori beta-1,2-N-acetylglucosaminyltransferase II, a key enzyme for complex-type N-glycan biosynthesis (2019), J. Biosci. Bioeng., 127, 273-280 .
[Kadirvelraj 2018] Kadirvelraj, R.; Yang, J.Y.; Sanders, J.H.; Liu, L.; Ramiah, A.; Prabhakar, P.K.; Boons, G.J.; Wood, Z.A.; Moremen, K.W. Human N-acetylglucosaminyltransferase II substrate recognition uses a modular architecture that includes a convergent exosite (2018), Proc. Natl. Acad. Sci. USA, 115, 4637-4642 .
[Kajiura 2020] Kajiura, H.; Nakamura, Y.; Nishimura, M.; Ohashi, T.; Misaki, R.; Fujiyama, K. Characterization of Bombyx mori N-acetylglucosaminyltransferase II splicing variants (2020), Biochem. Biophys. Res. Commun., 529, 404-410 .